Automatic matches of the figure's words to Homo sapiens gene names (unchecked): G6PD, F2, TIGAR, CDK6

Caption: Oncogenic regulation of glucose flux into PPP.
Paper: The Pentose Phosphate Pathway as a Potential Target for Cancer Therapy. Eunae Sandra Cho, et al. Biomol Ther (Seoul). 2018 Jan;26(1):29-38. PMC5746035, F3
Pathway figure: Oncogenic regulation of glucose flux into PPP
